A biosynthetic gene cluster
Organism: Streptomyces ahygroscopicus subsp. wuzhouensis (NCBI taxon 387850)
Biosynthetic class: other
Locus: KY089035.1
Annotation: completeness unknown, quality questionable.

Genes, in cluster order
- ggtA (ARA90604.1; 239 aa, - strand): Methyltransferase domain family. predicted role: biosynthetic, additional
- ggtB (ARA90605.1; 443 aa, + strand): hypothetical protein. predicted role: transport
- ggtC (ARA90606.1; 269 aa, + strand): 3-hydroxyisobutyrate dehydrogenase. predicted role: biosynthetic, additional
- ggtD (ARA90607.1; 303 aa, + strand): hypothetical protein
- ggtE (ARA90608.1; 372 aa, + strand): conserved hypothetical protein
- ggtF (ARA90609.1; 305 aa, + strand): DegT/DnrJ/EryC1/StrS aminotransferase. predicted role: biosynthetic, additional; domains DegT_DnrJ_EryC1
- ggtG (ARA90610.1; 386 aa, + strand): DegT/DnrJ/EryC1/StrS aminotransferase. predicted role: biosynthetic, additional; domains DegT_DnrJ_EryC1
- ggtH (ARA90611.1; 388 aa, + strand): phosphoglycerate mutase. predicted role: biosynthetic, additional
- ggtI (ARA90612.1; 397 aa, + strand): hypothetical protein
- ggtJ (ARA90613.1; 246 aa, + strand): conserved hypothetical protein
- ggtK (ARA90614.1; 315 aa, + strand): glycosyltransferase. predicted role: biosynthetic, additional; domains Glycos_transf_2
- ggtL (ARA90615.1; 429 aa, + strand): conserved hypothetical protein
- ggtM (ARA90616.1; 595 aa, + strand): asparagine synthetase. predicted role: biosynthetic, additional; domains GATase_7, Asn_synthase
- ggtN (ARA90617.1; 346 aa, - strand): putative oxidoreductase. predicted role: biosynthetic, additional; domain order PKS_ER
- ggtR (ARA90618.1; 225 aa, - strand): putative TetR-family transcriptional regulator. predicted role: regulatory

References: PMID 23352137

This cluster makes gougerotin (MIBiG BGC0001610).

Compounds
- gougerotin: C16H25N7O8, 443.1765 Da; SMILES CNCC(=O)NC(CO)C(=O)NC1C(C(C(OC1C(=O)N)N2C=CC(=NC2=O)N)O)O; bioactivity: antibacterial, antiviral, cytotoxic